Participants:
- L-phenylalanyl-L-leucine [Phe-Leu zwitterion] (outside): CHEBI:190710; formula C15H22N2O3, charge 0; SMILES CC(C)C[C@H](NC(=O)[C@@H]([NH3+])Cc1ccccc1)C(=O)[O-]
- H(+) [hydron] (outside): CHEBI:15378; formula H, charge 1; SMILES [H+]
- L-phenylalanyl-L-leucine [Phe-Leu zwitterion] (inside): CHEBI:190710; formula C15H22N2O3, charge 0; SMILES CC(C)C[C@H](NC(=O)[C@@H]([NH3+])Cc1ccccc1)C(=O)[O-]
- H(+) [hydron] (inside): CHEBI:15378; formula H, charge 1; SMILES [H+]
Reaction SMILES (left to right): CC(C)C[C@H](NC(=O)[C@@H]([NH3+])CC1=CC=CC=C1)C(=O)[O-].[H+]>>CC(C)C[C@H](NC(=O)[C@@H]([NH3+])CC1=CC=CC=C1)C(=O)[O-].[H+]
Status: approved, transport across a membrane, chemically balanced.

Enzymes curated in Swiss-Prot (5 proteins, 5 organisms):
- Oryctolagus cuniculus (Rabbit): SLC15A1, Solute carrier family 15 member 1 (P36836; physiological direction left-to-right; experimental; PMID:8139693)
- Canis lupus familiaris (Dog) (Canis familiaris): SLC15A1, Solute carrier family 15 member 1 (Q8WMX5; physiological direction left-to-right; by similarity)
- Homo sapiens (Human): SLC15A1, Solute carrier family 15 member 1 (P46059; physiological direction left-to-right; by similarity)
- Mus musculus (Mouse): Slc15a1, Solute carrier family 15 member 1 (Q9JIP7; physiological direction left-to-right; by similarity)
- Rattus norvegicus (Rat): Slc15a1, Solute carrier family 15 member 1 (P51574; physiological direction left-to-right; by similarity)

Literature: PMID:8139693

These participants make up RHEA:71699: L-phenylalanyl-L-leucine(out) + H(+)(out) = L-phenylalanyl-L-leucine(in) + H(+)(in)
